Relations of Homo sapiens CCM2 in PhosphoSitePlus, through Pathway Commons

CCM2 has its phosphorylation controlled by STK25 [PMID 18088087, 18212344, 18669648, 19276368, 19664994, 19690332 and 25 more].